Organism: Homo sapiens

Complexes listed under this subunit:
- [this subunit] x2 [PDB; PDB:7cfz]

Subunit: NOXA1